1,4-dihydroxy-2-naphthoate biosynthesis in Shigella dysenteriae serotype 1 (strain Sd197)

Class: Quinol/quinone metabolism

Sub-pathway: 1,4-dihydroxy-2-naphthoate from chorismate
Step 2 of 7: 2-succinyl-5-enolpyruvyl-6-hydroxy-3-cyclohexene-1-carboxylate synthase, gene menD (SDY_2460), UniProt Q32DS4, EC 2.2.1.9
  isochorismate + 2-oxoglutarate + H(+) = 5-enolpyruvoyl-6-hydroxy-2-succinyl-cyclohex-3-ene-1-carboxylate + CO2 [RHEA:25593]
  Cofactors: Mg(2+), Mn(2+), thiamine diphosphate
  Function: Catalyzes the thiamine diphosphate-dependent decarboxylation of 2-oxoglutarate and the subsequent addition of the resulting succinic semialdehyde-thiamine pyrophosphate anion to isochorismate to yield 2-succinyl-5-enolpyruvyl-6-hydroxy-3-cyclohexene-1-carboxylate (SEPHCHC).
  Evidence for the pathway: by sequence model
Step 3 of 7: 2-succinyl-6-hydroxy-2,4-cyclohexadiene-1-carboxylate synthase, gene menH (SDY_2459), UniProt Q32DS5, EC 4.2.99.20
  5-enolpyruvoyl-6-hydroxy-2-succinyl-cyclohex-3-ene-1-carboxylate = (1R,6R)-6-hydroxy-2-succinyl-cyclohexa-2,4-diene-1-carboxylate + pyruvate [RHEA:25597]
  Function: Catalyzes a proton abstraction reaction that results in 2,5-elimination of pyruvate from 2-succinyl-5-enolpyruvyl-6-hydroxy-3-cyclohexene-1-carboxylate (SEPHCHC) and the formation of 2-succinyl-6-hydroxy-2,4-cyclohexadiene-1-carboxylate (SHCHC).
  Evidence for the pathway: by sequence model
Step 4 of 7: o-succinylbenzoate synthase, gene menC (SDY_2457), UniProt Q32DS7, EC 4.2.1.113
  (1R,6R)-6-hydroxy-2-succinyl-cyclohexa-2,4-diene-1-carboxylate = 2-succinylbenzoate + H2O [RHEA:10196]
  Cofactors: a divalent metal cation
  Function: Converts 2-succinyl-6-hydroxy-2,4-cyclohexadiene-1-carboxylate (SHCHC) to 2-succinylbenzoate (OSB).
  Evidence for the pathway: by sequence model
